# IolR regulon

Organism: Leifsonia xyli subsp. xyli str. CTCB07
Source: RegPrecise 3
Regulator type: Transcription factor
Size: 2 genes in 2 operons
Method: comparative genomics reconstruction; positions are relative to the first gene's start codon

Regulated operons:
Operon iolT
  Site: CTAATGTCGGGACATAGT at -34 (score 4.7)
  iolT (Lxx16650): Myo-inositol transporter, MFS family
Operon iolR
  Site: TGGTTGTTCTGACAAACT at -40 (score 4.8)
  iolR (Lxx24260): Inositol utilization transcriptional regulator, GntR family

Biological process: Inositol utilization
Regulator family: GntR/Others
Regulator locus tag: Lxx24260
Regulog: IolR - Micrococcineae
